prostaglandin E2(out) + glutarate(in) = prostaglandin E2(in) + glutarate(out)
Rhea reaction RHEA:72495

Left side:
- prostaglandin E2 [prostaglandin E2(1−)] (outside): CHEBI:606564; formula C20H31O5, charge -1; SMILES CCCCC[C@H](O)/C=C/[C@H]1[C@H](O)CC(=O)[C@@H]1C/C=C\CCCC(=O)[O-]
- glutarate [glutarate(2−)] (inside): CHEBI:30921; formula C5H6O4, charge -2; SMILES O=C([O-])CCCC(=O)[O-]
Right side:
- prostaglandin E2 [prostaglandin E2(1−)] (inside): CHEBI:606564; formula C20H31O5, charge -1; SMILES CCCCC[C@H](O)/C=C/[C@H]1[C@H](O)CC(=O)[C@@H]1C/C=C\CCCC(=O)[O-]
- glutarate [glutarate(2−)] (outside): CHEBI:30921; formula C5H6O4, charge -2; SMILES O=C([O-])CCCC(=O)[O-]
Reaction SMILES (left to right): CCCCC[C@H](O)/C=C/[C@H]1[C@H](O)CC(=O)[C@@H]1C/C=C\CCCC(=O)[O-].O=C([O-])CCCC(=O)[O-]>>CCCCC[C@H](O)/C=C/[C@H]1[C@H](O)CC(=O)[C@@H]1C/C=C\CCCC(=O)[O-].O=C([O-])CCCC(=O)[O-]
Status: approved, transport across a membrane, chemically balanced.
Specific form of: prostaglandin E2(out) + a dicarboxylate(in) = prostaglandin E2(in) + a dicarboxylate(out) (RHEA:76123)

Enzymes curated in Swiss-Prot (7 proteins, 7 organisms):
- Homo sapiens (Human): SLC22A8, Organic anion transporter 3 (Q8TCC7; curator inference; PMID:11907186)
- Macaca fascicularis (Crab-eating macaque) (Cynomolgus monkey): SLC22A8, Organic anion transporter 3 (Q4W8A2; by similarity)
- Mus musculus (Mouse): Slc22a8, Organic anion transporter 3 (O88909; curator inference; PMID:15100168)
- Oryctolagus cuniculus (Rabbit): SLC22A8, Organic anion transporter 3 (Q8HY24; by similarity)
- Pongo abelii (Sumatran orangutan) (Pongo pygmaeus abelii): SLC22A8, Organic anion transporter 3 (Q5R9C4; by similarity)
- Rattus norvegicus (Rat): Slc22a8, Organic anion transporter 3 (Q9R1U7; by similarity)
- Sus scrofa (Pig): SLC22A8, Organic anion transporter 3 (Q70BM6; by similarity)

Literature: PMID:15100168, PMID:17220594
